Caption: Plant wounding induces the conversion of 18:3(n-3) to JA (for details see text). JA might be conjugated to Ile yielding JA-Ile, a reaction catalyzed by JAR1. JA-Ile is the bioactive phytohormone, which can be perceived by the SCFCOI-complex leading to the de-repression/induction of JA-responsive genes. Inactivation of JA-Ile signaling can be achieved via two possible routes: either by the enzymatic activity of the amido-hydrolases ILL6 and IAR3 that catalyze the hydrolytic cleavage of JA-Ile, or by enzymatic activity of distinct members of the cytochrome P450 subfamily CYP94 (i.e. CYP94B1, CYP94B3 and CYP94C1) that catalyze the sequential ω-oxidation of JA-Ile to 12-hydroxy-JA-Ile and 12-carboxy-JA-Ile. Although all three mentioned CYP94-enzymes have the capacity to catalyze the hydroxylation (mono-oxygenation) as well as the carboxylation (double oxygenation), they exhibit distinct catalytic specificities. Beside JA-Ile, oxidized JA-Ile derivatives may also serve as substrate for IAR3 (and Ill6) in planta. JAR, JASMONATE RESISTENT1; IAR3, IAA-ALA-RESISTENT3; ILL6, IAA-LEU RESISTENT-like6.
Paper: Functional Characterization of CYP94-Genes and Identification of a Novel Jasmonate Catabolite in Flowers. Viktoria Bruckhoff, et al. PLoS One. 2016;11(7):e0159875. PMC4961372, F1
Pathway figure: Functional Characterization of CYP94-Genes and Identification of a Novel Jasmonate Catabolite in Flowers
